Reaction: 3beta-hydroxysteroid:NADP+ 3-oxidoreductase
KEGG reaction R12402

## Equation
3beta-Hydroxysteroid + NADP+ <=> 3-Oxosteroid + NADPH + H+

## Compounds
NADPH (C00005, C21H30N7O17P3)
NADP+ (C00006, C21H29N7O17P3)
H+ (C00080, H)
3-Oxosteroid (C01876, C19H30O)
3beta-Hydroxysteroid (C02945, C19H32O)

## Substrate-product pairs
3-Oxosteroid / 3beta-Hydroxysteroid (RC00144)

## Enzymes
3beta-hydroxysteroid 3-dehydrogenase (EC 1.1.1.270)
